1,2-Dihydroxy-8-methylnaphthalene (cpd09787) in ModelSEED biochemistry

formula C11H10O2, charge 0, mass 174.0; SMILES Cc1cccc2ccc(O)c(O)c12; InChIKey KYYXBLAPBDWXFX-UHFFFAOYSA-N

KEGG C14084

Formed in:
- NAD + cis-1,2-Dihydroxy-1,2-dihydro-8-methylnaphthalene => NADH + H+ + 1,2-Dihydroxy-8-methylnaphthalene (rxn04719, EC 1.3.1.29)
Consumed in:
- O2 + 1,2-Dihydroxy-8-methylnaphthalene => H+ + 2-Hydroxy-8-methylchromene-2-carboxylate (rxn04720, EC 1.13.-.-)